Regulog: NsrR - Burkholderia
Species: Burkholderia
Database: RegPrecise 3
Biological process: Nitrosative stress response
Effector: Nitric oxide
Regulator family: Rrf2
Regulator type: Transcription factor
Regulation mode: repressor
Genomes: Burkholderia mallei ATCC 23344 (4 genes); Burkholderia xenovorans LB400 (2 genes); Burkholderia vietnamiensis G4 (7 genes); Burkholderia pseudomallei K96243 (5 genes); Burkholderia cepacia AMMD (3 genes); Burkholderia phymatum STM815 (4 genes); Burkholderia sp. 383 (3 genes); Burkholderia glumae BGR1 (3 genes)
Most common sites: CATGCATCAAGAAAGCAAC, GATACATAATAAATGCATC, CATACATTCTTTGTACATG, GATGTATCGTTTGCGAATG, GATGTATCGTATGTGCATG, GATGCAGGCGCTACGCATG

Regulated gene orthologs, most conserved first:
- hmp (Flavohemoprotein (Hemoglobin-like protein) (Flavohemoglobin) (Nitric oxide dioxygenase) (EC 1.14.12.17)): 6 of 8 genomes (BMA2417, Bcep1808_0698, BPSL2840, Bamb_0627, Bcep18194_A3823, bglu_1g06210)
- hcp (Hydroxylamine reductase (EC 1.7.-.-)): 5 of 8 genomes (Bcep1808_5223, Bamb_4090, Bphy_6194, Bcep18194_B1121, bglu_2g04830)
- hcr (NADH oxidoreductase hcr (EC 1.-.-.-)): 5 of 8 genomes (Bcep1808_5222, Bamb_4089, Bphy_6193, Bcep18194_B1122, bglu_2g04840)
- nnrS (NnrS protein involved in response to NO): 3 of 8 genomes (BMA0630, Bcep1808_6182, BPSL2355)
- norB (Nitric-oxide reductase (EC 1.7.99.7), quinol-dependent): 2 of 8 genomes (BMA0633, BPSL2351)
- PF01152 (Truncated hemoglobins): 2 of 8 genomes (Bxe_A2376, Bphy_0936)
- nsrR (Nitrite-sensitive transcriptional repressor NsrR): 2 of 8 genomes (Bxe_A2375, Bphy_0937)
- PF10006 (hypothetical protein): 2 of 8 genomes (Bcep1808_6184, BPSS1139)
- nsrR2 (Nitrite-sensitive transcriptional repressor NsrR): 1 of 8 genomes (Bcep1808_6181)
- PF01814 (hemerythrin HHE cation binding domain-containing protein): 1 of 8 genomes (Bcep1808_6183)
